Tead1 (MGI:MGI:101876)
GO-CAM causal activity model. Organism: Mus musculus.

Annotated activities:
- Tead1 has DNA-binding transcription factor activity [direct assay: PMID 14762206]
- Tead1 has RNA polymerase II cis-regulatory region sequence-specific DNA binding [direct assay: PMID 16207754]
- Tead1 has RNA polymerase II cis-regulatory region sequence-specific DNA binding; input Adra1a; occurs in cardiac muscle cell; occurs in heart [direct assay: PMID 11306707]
- Tead1 acts causally upstream of or within heart development [mutant phenotype: PMID 7958896]
- Tead1 acts causally upstream of or within transition between fast and slow fiber [direct assay: PMID 18978355]
- Tead1 acts causally upstream of or within positive regulation of stem cell population maintenance [genetic interaction: PMID 20516196]
- Tead1 acts causally upstream of or within regulation of gene expression [genetic interaction: PMID 27288457]
- Tead1 acts causally upstream of or within positive regulation of transcription by RNA polymerase II [mutant phenotype: PMID 17689488]
- Tead1 acts causally upstream of or within positive regulation of protein serine/threonine kinase activity (input Gsk3a) [direct assay: PMID 18978355]
- Tead1 acts causally upstream of or within notochord development (results in development of notochord) [genetic interaction: PMID 18332127]
- Tead1 acts causally upstream of or within regulation of DNA-templated transcription [direct assay: PMID 14762206]
- Tead1 acts causally upstream of or within embryonic heart tube morphogenesis [genetic interaction: PMID 18332127]
- Tead1 acts causally upstream of or within positive regulation of protein serine/threonine kinase activity (input Gsk3b) [direct assay: PMID 18978355]
- Tead1 acts causally upstream of or within hippo signaling [genetic interaction: PMID 19004856]
- Tead1 acts causally upstream of or within paraxial mesoderm development (results in development of trunk paraxial mesenchyme) [genetic interaction: PMID 18332127]
- Tead1 acts causally upstream of or within regulation of cell population proliferation [genetic interaction: PMID 19004856]
- Tead1 acts causally upstream of or within cellular response to retinoic acid [direct assay: PMID 21385842]
- Tead1 acts causally upstream of or within lateral mesoderm development (results in development of lateral plate mesoderm) [genetic interaction: PMID 18332127]
- Tead1 has protein binding; input Vgll1 [physical interaction: PMID 17689488]
- Tead1 has protein binding; input Tafazzin [physical interaction: PMID 17689488]
- Tead1 has protein binding; input Vgll3 [physical interaction: PMID 17689488]
- Tead1 has protein binding; input Yap1 [physical interaction: PMID 17689488]
- Tead1 has protein binding; input Vgll2 [physical interaction: PMID 17689488]
Other statements:
- Tead1 (located in nucleus) [direct assay: PMID 19004856]
- Tead1 (part of transcription regulator complex) [curator inference: PMID 14762206]